Biosynthesis of ansamycins (pathway)

ModelSEED model template for Gram-negative bacteria, version 7. Each reaction is followed by the functional roles that bring it into a model.

Kanosamine 6-phosphate <=> Aminofructose 6-phosphate (rxn04442; conditional)
ribose-5-phosphate + Aminofructose 6-phosphate <=> Sedoheptulose7-phosphate + Iminoerythrose 4-phosphate (rxn04443; conditional)
H2O + Phosphoenolpyruvate + Iminoerythrose 4-phosphate => Phosphate + AminoDAHP (rxn04444; gapfilling)
AminoDAHP => Phosphate + H+ + AminoDHQ (rxn04445; gapfilling)
AminoDHQ <=> H2O + AminoDHS (rxn04446; gapfilling)
AminoDHS <=> H2O + H+ + AHBA (rxn04448; conditional)
NAD + UDP-glucose <=> NADH + H+ + UDP-3-ketoglucose (rxn04447; gapfilling)